One subsystem of Yilmaz2016 - Genome scale metabolic model - Caenorhabditis elegans (iCEL1273) (BioModels MODEL1604210000), a genome-scale metabolic model of Caenorhabditis elegans: 34 reactions and 53 genes.

- Dihydroxyacetone phosphate + H+ + NADH ⇌ Glycerol 3-phosphate + NAD+ in the mitochondria. sn-Glycerol-3-phosphate:NAD+ 2-oxidoreductase, encoded by gpdh-2.
- H+ + Phosphatidylserine → CO2 + Phosphatidylethanolamine in the mitochondria. Phsophatidyl-L-serine carboxy-lyase, encoded by psd-1.
- R total 2 coenzyme A + 1-Acyl-sn-glycero-3-phosphoserine ⇌ CoA + Phosphatidylserine in the cytosol. acyl-CoA:1-acyl-sn-glycero-3-phosphoserine O-acyltransferase, encoded by mboa-6 or mboa-3 or mboa-4 or mboa-5.
- Phosphatidylcholine + L-Serine ⇌ Choline + Phosphatidylserine in the cytosol. phosphatidylserine synthase 1, encoded by pssy-1.
- Acetyl-CoA + Choline ⇌ Acetylcholine + CoA in the cytosol. Acetyl-CoA:choline O-acetyltransferase, encoded by cha-1.
- Acetylcholine + H2O → Acetate + Choline + H+ in the cytosol. Acetylcholine aectylhydrolase, encoded by ace-1 or ace-2 or ace-4.
- ATP + Choline → ADP + Choline phosphate + H+ in the cytosol. ATP:choline phosphotransferase, encoded by (cka-1 or cka-2 or ckb-1 or ckb-2 or ckb-3) or ckb-4.
- Choline phosphate + CTP + H+ ⇌ CDPcholine + Diphosphate in the cytosol. CTP:choline-phosphate cytidylyltransferase, encoded by F28A10.10 or pcyt-1.
- CDPcholine + diacylglycerol (phospholipids) ⇌ CMP + H+ + Phosphatidylcholine in the cytosol. CDP-choline:1,2-diacyl-sn-glycerol cholinephosphotransferase, encoded by cept-2.
- H2O + Phosphatidylcholine → Choline + H+ + Phosphatidic acid (phospholipids) in the cytosol. Phosphatidylcholine phosphatidohydrolase, encoded by pld-1 or (F09G2.8 or T05C3.6 or Y51A2D.13).
- Phosphatidylethanolamine + H2O ⇌ Ethanolamine + Phosphatidic acid (phospholipids) + H+ in the cytosol. Phosphatidylethanolamine phosphatidohydrolase, encoded by pld-1 or (F09G2.8 or T05C3.6 or Y51A2D.13).
- ATP + Ethanolamine → ADP + Ethanolamine phosphate + H+ in the cytosol. ATP:ethanolamine O-phosphotransferase, encoded by ckc-1 or (cka-1 or cka-2 or ckb-1 or ckb-2 or ckb-3).
- CTP + Ethanolamine phosphate + H+ ⇌ CDPethanolamine + Diphosphate in the cytosol. CTP:ethanolamine-phosphate cytidylyltransferase, encoded by pcyt-2.2 [C39D10.3] or pcyt-2.1 [Y37E3.11].
- CDPethanolamine + diacylglycerol (phospholipids) ⇌ CMP + H+ + Phosphatidylethanolamine in the cytosol. CDPethanolamine:1,2-diacylglycerol ethanolaminephosphotransferase, encoded by ept-1 [F54D7.2] or cept-2.
- Phosphatidylethanolamine + H2O → R total 2 position + 1-Acyl-sn-glycero-3-phosphoethanolamine;2-Acyl-sn-glycero-3-phosphoethanolamine + H+ in the cytosol. Phosphatidylethanolamine 2-acylhydrolase, encoded by ipla-2 [F47A4.5] or ipla-3 [W07A8.2].
- H2O + 1-Acyl-sn-glycero-3-phosphoethanolamine;2-Acyl-sn-glycero-3-phosphoethanolamine → R total + sn-Glycero-3-phosphoethanolamine + H+ in the cytosol. 1-Acyl-sn-glycero-3-phosphoethanolamine aldehydohydrolase, encoded by (nte-1 [ZK370.4] or C27A7.5) or (C27A7.5 or ath-1).
- sn-Glycero-3-phosphoethanolamine + H2O → Ethanolamine + Glycerol 3-phosphate + H+ in the cytosol. sn-Glycero-3-phosphoethanolamine glycerophosphohydrolase, encoded by T12B3.3 or T22G5.1 or ZC155.4.
- Dihydroxyacetone phosphate + H+ + NADH ⇌ Glycerol 3-phosphate + NAD+ in the cytosol. sn-Glycerol-3-phosphate:NAD+ 2-oxidoreductase, encoded by gpdh-1.
- CDP diacylglycerol + Glycerol 3-phosphate ⇌ CMP + H+ + phosphatidyl glycerol phosphate in the cytosol. CDP-diacylglycerol:sn-glycerol-3-phosphate 3-phosphatidyltransferase, encoded by pgs-1.
- H2O + phosphatidyl glycerol phosphate → phosphatidylglycerol + Phosphate in the cytosol. Phosphatidylglycerophosphate phosphohydrolase, encoded by ND.
- CDP diacylglycerol + phosphatidylglycerol ⇌ Cardiolipin + CMP + H+ in the cytosol. CDP-diacylglycerol:phosphatidylglycerol 3-phosphatidyltransferase, encoded by crls-1.
- R total 2 coenzyme A + 1-Acyl-sn-glycero-3-phosphoglycerol ⇌ CoA + phosphatidylglycerol in the cytosol. K13510   lysophosphatidylcholine acyltransferase / lyso-PAF acetyltransferase [EC:2.3.1.23 2.3.1.67]; K13512   lysophospholipid acyltransferase [EC:2.3.1.23 2.3.1.-]; K13513   lysocardiolipin and lysophospholipid acyltransferase [EC:2.3.1.- 2.3.1.51]; K13514   lysophosphatidylglycerol acyltransferase 1 [EC:2.3.1.-]; K13519   lysophospholipid acyltransferase [EC:2.3.1.51 2.3.1.23 2.3.1.-], encoded by acl-8 or acl-9 or bus-18 or acl-14 or acl-13.
- Ubiquinone [mitochondria] + Glycerol 3-phosphate [cytosol] → Dihydroxyacetone phosphate [cytosol] + Ubiquinol [mitochondria]. sn-glycerol 3-phosphate:quinone oxidoreductase, encoded by gpdh-3 [T25G3.4] or Y50E8A.6.
- R total Coenzyme A + Dihydroxyacetone phosphate → 1-Acyl-glycerone 3-phosphate + CoA in the cytosol. Acyl-CoA:glycerone-phosphate O-acyltransferase, encoded by acl-7.
- R total 2 coenzyme A + 1-Acyl-sn-glycero-3-phosphoethanolamine;2-Acyl-sn-glycero-3-phosphoethanolamine ⇌ CoA + Phosphatidylethanolamine in the cytosol. Acyl-CoA:1-acyl-sn-glycero-3-phosphoethanolamine O-acyltransferase, encoded by mboa-6 or (mboa-3 or mboa-4 or mboa-5).
- S-Adenosyl-L-methionine + Ethanolamine phosphate → S-Adenosyl-L-homocysteine + N-Methylethanolamine phosphate + H+ in the cytosol. S-Adenosyl-L-methionine:ethanolamine-phosphate N-methyltransferase, encoded by pmt-1.
- 2 S-Adenosyl-L-methionine + N-Methylethanolamine phosphate → 2 S-Adenosyl-L-homocysteine + Choline phosphate + 2 H+ in the cytosol. S-Adenosyl-L-methionine:methylethanolamine-phosphate N-methyltransferase, encoded by pmt-2.
- Ethanolamine phosphate + H2O → Acetaldehyde + Ammonium + Phosphate in the cytosol. ethanolamine-phosphate phosphate-lyase (deaminating) (acetaldehyde-forming), encoded by eppl-1 [T01B11.2].
- CTP + H+ + Phosphatidic acid (phospholipids) ⇌ CDP diacylglycerol + Diphosphate in the cytosol. CTP:phosphatidate cytidyltransferase, encoded by cdgs-1.
- H2O + Phosphatidylcholine → R total 2 position + H+ + Lysophosphatidylcholine in the cytosol. Phosphatidylcholine 2-acylhydrolase, encoded by ipla-2 [F47A4.5] or ipla-3 [W07A8.2].
- R total 2 coenzyme A + Lysophosphatidylcholine ⇌ CoA + Phosphatidylcholine in the cytosol. Acyl-CoA:1-acyl-sn-glycero-3-phosphocholine O-acyltransferase, encoded by mboa-6.
- H2O + Lysophosphatidylcholine → R total + sn-Glycero-3-phosphocholine + H+ in the cytosol. 1-Acyl-sn-glycero-3-phosphocholine acylhydrolase, encoded by (nte-1 [ZK370.4] or C27A7.5 or plag-15 [M05B5.4]) or (C27A7.5 or ath-1).
- sn-Glycero-3-phosphocholine + H2O → Choline + Glycerol 3-phosphate + H+ in the cytosol. sn-Glycero-3-phosphocholine glycerophosphohydrolase, encoded by T12B3.3 or T22G5.1 or ZC155.4.
- H+ + Phosphatidylserine → CO2 + Phosphatidylethanolamine in the cytosol. Phsophatidyl-L-serine carboxy-lyase, encoded by psd-1.

Subsystem: Glycerophospholipid metabolism